MNXR102958: Phospholipid: diacylglycerol acyltransferase (18:1(11Z))

Reaction: 1,2-Diacyl-sn-glycerol (1,2-di-(9Z)-octadecenoyl, 18:1(9Z)/18:1(9Z)) (MNXM145565) + 1-(11Z)-octadecenoyl,2-(11Z)-octadecenoyl-sn-glycerol 3-phosphate (MNXM145833) = Triacylglycerol (18:1(9Z)/18:1(9Z)/18:1(11Z)) (MNXM728170) + 1-(11E-octadecenoyl)-sn-glycero-3-phosphate (MNXM732145)
Not balanced or not checked.

The same reaction in each source database:
- BiGG PLDAGAT1819Z1819Z18111Z2 (Phospholipid: diacylglycerol acyltransferase (18:1(11Z))): 1-octadec-11-enoyl-sn-glycerol 3-phosphate + Triacylglycerol (18:1(9Z)/18:1(9Z)/18:1(11Z)) = 1,2-Diacyl-sn-glycerol (1,2-di-(9Z)-octadecenoyl, 18:1(9Z)/18:1(9Z)) + 1-(11Z)-octadecenoyl,2-(11Z)-octadecenoyl-sn-glycerol 3-phosphate
